Chemogenomics component of the QSP platform
Connecting Neuronal Cell Protective Pathways and Drug Combinations in a Huntington’s Disease Model through the Application of Quantitative Systems Pharmacology. Fen Pei, et al. Sci Rep. 2017;7:17803. PMC5736652, F1

Chemogenomics component of the QSP platform. (a) Libraries of mechanism annotated probe compounds are screened in a clinically relevant phenotypic assay to identify phenotype modulating probes. (b) Targets for the active probes are identified from various drug-target databases and then are associated with biological pathways using information from protein-pathway databases. (c) Using a systems level analysis of all pathways identified, computational analysis is performed to predict the optimal modulating pathways/networks based on the activity of the respective probes (i.e., activation or inhibition of pathways in relation to the known effects of the pathway on the phenotype). (d) Predicted pathway/network hypotheses are tested in phenotypic assays by i) testing additional compounds known to modulate the pathways, ii) testing compounds predicted by advanced machine learning methods that will modulated the pathway, iii) modulate pathways by knock-down and knock-in approaches, and/or iv) evaluate probes in pathway specific phenotypic assays. If pathways are not confirmed, then the hypothesis is refined with the new information gained from the testing, additional probes are identified, and the new hypothesis is tested. If pathways are confirmed, then the active probes are advanced to in vivo testing. (e) At the initial screening analysis stage, the heterogeneity of phenotype modulating response is assessed. If no heterogeneity is detected, then proceed as above. However, if heterogeneity is detected, then hypotheses are developed and tested to characterize the basis of the heterogeneity (e.g., effects of combinations of different compounds). The information gained from the heterogeneity analysis is used to inform the prediction of the phenotype modulating pathways/networks. (f) The outputs of this strategy are i) a systems level understanding of the pathways/networks involved in the clinically relevant phenotype which enables the design of optimal therapeutic strategies, and ii) probes/drugs that can be advanced to in vivo and clinical testing.
